Pathway figure: CapG promoted nasopharyngeal carcinoma cell motility involving Rho motility pathway independent of ROCK
Paper: CapG promoted nasopharyngeal carcinoma cell motility involving Rho motility pathway independent of ROCK. Ying Fu, et al. World J Surg Oncol. 2022;20:347. PMC9580211, F8
Candidate Homo sapiens genes, from OCR of the figure and alias matching: RHO, CAPG, RAC1

Caption: Overview of the CapG-involved motility pathway. It is derived from the present study outcomes that CapG is involved in Rho motility pathway independent of ROCK and inactivates Rac1. It is reasonably deduced that CapG-mediated Ca2+signaling and Ca2+-dependent MLCK contribute to MLC phosphorylation. Arrows indicate activation. Truncated arrows mean inhibition. ROCK, rho-associated protein kinase; p-MLC, phosphorylated-myosin light chain; MLCK, myosin light chain kinase
